MNXR95566: 1-octadecanoyl-sn-glycerol 3-phosphate O-acyltransferase ((9Z)-C18:1) (ACP substrate)

Reaction: 1-octadecanoyl,2-(9Z)-octadecenoyl-sn-glycerol 3-phosphate + acyl carrier protein = Cis-octadec-9-enoyl-[acyl-carrier protein] ((9Z)-n-C18:1) + 1-octadecanoyl-sn-glycero-3-phosphate
Not balanced or not checked.
Compounds:
- 1-octadecanoyl,2-(9Z)-octadecenoyl-sn-glycerol 3-phosphate (MNXM145678; biggM:pa1801819Z)
- acyl carrier protein (named as in the source reaction)
- Cis-octadec-9-enoyl-[acyl-carrier protein] ((9Z)-n-C18:1) (MNXM146128; biggM:octe9ACP)
- 1-octadecanoyl-sn-glycero-3-phosphate (MNXM734212; chebi:74565), C21H41O7P, charge -2, SMILES CCCCCCCCCCCCCCCCCC(=O)OC[C@@H](O)COP(=O)([O-])[O-]

The same reaction in each source database:
- BiGG AGPAT1801819Zh (1-octadecanoyl-sn-glycerol 3-phosphate O-acyltransferase ((9Z)-C18:1) (ACP substrate)): Acyl carrier protein + 1-octadecanoyl,2-(9Z)-octadecenoyl-sn-glycerol 3-phosphate = 1-octadecanoyl-sn-glycerol 3-phosphate + Cis-octadec-9-enoyl-[acyl-carrier protein] ((9Z)-n-C18:1)
